A drug group

This drug group is Macimorelin.
KEGG drug group DG01879

Members:
  D10563  Macimorelin (USAN)
  D10562  Macimorelin acetate (USAN)  <US>

Comment:
  ATC code: V04CD06
